DELEC1: pathway-derived functional interactions
Reactome functional interaction network. Organism: Homo sapiens.

DELEC1 acts on [activation] CLOCK.
DELEC1 is functionally linked, without direction, to [same complex, same reaction] BMAL1.
DELEC1 is functionally linked, without direction, to [same reaction] CRY1, CRY2, NR1D1, PER1, PER2, TIMELESS.